OptFlux repository model iJW145: Aminoacyl-tRNA biosynthesis
Organism: Mycoplasmoides pneumoniae M129
21 reactions and 23 genes.
The model file names no subsystems; reactions are grouped by the subsystem or pathway that their identifiers have in BiGG, VMH, KEGG or MetaCyc, so a group may be only a fragment of its pathway.

1. Asparaginyl-tRNA synthetase
   tRNA(Asn) + ATP + L-Asparagine -> Pyrophosphate + AMP + L-Asparaginyl-tRNA(Asn)  (cytosol)
   Genes: MPN252

2. Leucyl-tRNA synthetase
   ATP + L-Leucine + tRNA(Leu) -> Pyrophosphate + AMP + L-Leucyl-tRNA(Leu)  (cytosol)
   Genes: MPN384

3. Lysyl-tRNA synthetase
   ATP + L-Lysine + tRNA(Lys) -> Pyrophosphate + AMP + L-Lysyl-tRNA(Lys)  (cytosol)
   Genes: MPN277

4. Tyrosyl-tRNA synthetase
   ATP + L-Tyrosine + tRNA(Tyr) -> Pyrophosphate + AMP + L-Tyrosyl-tRNA(Tyr)  (cytosol)
   Genes: MPN669

5. Isoleucyl-tRNA synthetase
   tRNA(Ile) + L-Isoleucine + ATP -> Pyrophosphate + AMP + L-Isoleucyl-tRNA(Ile)  (cytosol)
   Genes: MPN520

6. Glycyl-tRNA synthetase
   ATP + tRNA(Gly) + Glycine -> Pyrophosphate + AMP + Glycyl-tRNA(Gly)  (cytosol)
   Genes: MPN354

7. Valyl-tRNA synthetase
   ATP + tRNA(Val) + L-Valine -> Pyrophosphate + AMP + L-Valyl-tRNA(Val)  (cytosol)
   Genes: MPN480

8. Alanyl-tRNA synthetase
   ATP + tRNA(Ala) + L-Alanine -> Pyrophosphate + AMP + L-Alanyl-tRNA(Ala)  (cytosol)
   Genes: MPN418

9. Methionyl-tRNA synthetase
   ATP + L-Methionine + tRNA(Met) -> Pyrophosphate + AMP + L-Methionyl-tRNA(Met)  (cytosol)
   Genes: MPN023

10. Phenylalanyl-tRNA synthetase
   L-Phenylalanine + ATP + tRNA(Phe) -> Pyrophosphate + AMP + L-Phenylalanyl-tRNA(Phe)  (cytosol)
   Genes: MPN105 and MPN106

11. Seryl-tRNA synthetase
   L-Serine + ATP + tRNA(Ser) -> Pyrophosphate + AMP + L-Seryl-tRNA(Ser)  (cytosol)
   Genes: MPN005

12. Cysteinyl-tRNA synthetase
   tRNA(Cys) + L-Cysteine + ATP -> Pyrophosphate + AMP + L-Cysteinyl-tRNA(Cys)  (cytosol)
   Genes: MPN356

13. Arginyl-tRNA synthetase
   L-Arginine + ATP + tRNA(Arg) -> Pyrophosphate + AMP + L-Arginyl-tRNA(Arg)  (cytosol)
   Genes: MPN556

14. Histidyl-tRNA synthetase
   tRNA(His) + ATP + L-Histidine -> Pyrophosphate + AMP + L-Histidyl-tRNA(His)  (cytosol)
   Genes: MPN045

15. Prolyl-tRNA synthetase
   L-Proline + ATP + tRNA(Pro) -> Pyrophosphate + AMP + L-Prolyl-tRNA(Pro)  (cytosol)
   Genes: MPN402

16. Tryptophanyl-tRNA synthetase
   L-Tryptophan + tRNA(Trp) + ATP -> Pyrophosphate + AMP + L-Tryptophanyl-tRNA(Trp)  (cytosol)
   Genes: MPN265

17. Threonyl-tRNA synthetase
   tRNA(Thr) + ATP + L-Threonine -> Pyrophosphate + L-Threonyl-tRNA(Thr) + AMP  (cytosol)
   Genes: MPN553

18. glutaminyl-tRNA synthetase (Glu)
   L-Glutamyl-tRNA(Gln) + ATP + L-Glutamine + H2O -> Orthophosphate + L-Glutaminyl-tRNA(Gln) + H+ + ADP + L-Glutamate  (cytosol)
   Genes: MPN236 and MPN237 and MPN238

19. Glutamyl-tRNA synthetase (GlntRNA)
   ATP + L-Glutamate + tRNA(Gln) -> Pyrophosphate + AMP + L-Glutamyl-tRNA(Gln)  (cytosol)
   Genes: MPN678

20. glutaminyl-tRNA synthetase (Asp)
   L-Glutamyl-tRNA(Gln) + ATP + L-Asparagine + H2O -> Orthophosphate + L-Glutaminyl-tRNA(Gln) + H+ + ADP + L-Aspartate  (cytosol)
   Genes: MPN236 and MPN237 and MPN238

21. Aspartyl-tRNA synthetase
   tRNA(Asp) + ATP + L-Aspartate -> Pyrophosphate + L-Aspartyl-tRNA(Asp) + AMP  (cytosol)
   Genes: MPN046